Candidate Homo sapiens genes, from OCR of the figure and alias matching: ALAD, HMBS, UROD, UROS, CPOX, PPOX, FECH, CBS
Candidate Mus musculus genes, from OCR of the figure and alias matching: oh, Alad, Hmbs, Urod, Uros, Cpox, Ppox, Fech, hs, Cbs

Caption: Other than its role as an oxygen carrier in hemoglobin, heme is an essential cofactor in several processes of the intermediate metabolism. As a consequence of an enzyme impairment in the pathway of heme biosynthesis, -aminolevulinic acid and porphobilinogen accumulate: -aminolevulinic acid, in particular, self-reacts in the presence of iron, to yield ROS and dioxovaleric acid, a highly reactive oxidant. This is deemed one of the main mechanisms which cause tissue damage in acute porphyrias. Nitric oxide synthases, tryptophan 2,3-dioxygenase, cystathionine -synthase, and soluble guanylate cyclases are all hemeproteins. Nitric oxide inhibits endothelin-1 expression at a translational level; additionally, cyclic guanosine monophoshate has inhibitory effects on the signaling pathway which starts from endothelin receptors. Nitric oxide synthases require tetrahydrobiopterin (BH4) as a cofactor. In conditions of BH4 deficiency, “uncoupled” reactions may yield peroxynitrite, a highly reactive oxidant and nitrating species (to which cystathionine -synthase, the first enzyme in the trans-sulfuration pathway of homocysteine, may be particularly sensitive []). ALAD, -aminolevulinic acid dehydratase; ALAS, -aminolevulinic acid synthase; CBS, cystathionine -synthase; cGMP, cyclic guanosine monophoshate; CPOX, coproporphyrinogen oxidase; Fe, iron atom; FECH, ferrochelatase; GTP, guanosine triphosphate; HMBS, hydroxymethylbilane synthase; NOS, nitric oxide synthase; PLP, pyridoxal phosphate; ppET-1, preproendothelin-1; PPOX, protoporphyrinogen oxidase; ROS, reactive oxygen species; TDO, tryptophan 2,3-dioxygenase, UROD, uroporphyrinogen decarboxylase; UROS, uroporphyrinogen synthase; Created with BioRender.com (accessed on 12 May 2022).
Paper: Endothelial Dysfunction in Acute Hepatic Porphyrias. Andrea Ricci, et al. Diagnostics (Basel). 2022 Jun;12(6):1303. PMC9221615, F9
Pathway figure: Endothelial Dysfunction in Acute Hepatic Porphyrias
